# IGF1R-overexpression to RAS-ERK signaling pathway
KEGG network element N00237, Homo sapiens
Type: Variant

## Definition
IGF2 -> IGF1R* -> GRB2 -> SOS -> RAS -> RAF -> MEK -> ERK

## Steps
1) IGF2 activates IGF1R*.
2) IGF1R* activates GRB2.
3) GRB2 activates SOS (SOS1, SOS2).
4) SOS activates RAS (HRAS, KRAS, NRAS).
5) RAS activates RAF (ARAF, BRAF, RAF1).
6) RAF activates MEK (MAP2K1, MAP2K2).
7) MEK activates ERK (MAPK1, MAPK3).

## Variants
- 3480v1 (IGF1R*)  IGF1R overexpression

## Genes
- IGF2; insulin like growth factor 2 (GeneID 3481)
- IGF1R; insulin like growth factor 1 receptor (GeneID 3480)
- GRB2; growth factor receptor bound protein 2 (GeneID 2885)
- SOS1; SOS Ras/Rac guanine nucleotide exchange factor 1 (GeneID 6654)
- SOS2; SOS Ras/Rho guanine nucleotide exchange factor 2 (GeneID 6655)
- HRAS; HRas proto-oncogene, GTPase (GeneID 3265)
- KRAS; KRAS proto-oncogene, GTPase (GeneID 3845)
- NRAS; NRAS proto-oncogene, GTPase (GeneID 4893)
- ARAF; A-Raf proto-oncogene, serine/threonine kinase (GeneID 369)
- BRAF; B-Raf proto-oncogene, serine/threonine kinase (GeneID 673)
- RAF1; Raf-1 proto-oncogene, serine/threonine kinase (GeneID 5894)
- MAP2K1; mitogen-activated protein kinase kinase 1 (GeneID 5604)
- MAP2K2; mitogen-activated protein kinase kinase 2 (GeneID 5605)
- MAPK1; mitogen-activated protein kinase 1 (GeneID 5594)
- MAPK3; mitogen-activated protein kinase 3 (GeneID 5595)

## Network maps
- Hepatocellular carcinoma (nt06263)
- ERK signaling (cancer) (nt06210)

## Pathways
- Hepatocellular carcinoma (hsa05225)

## Diseases
- Hepatocellular carcinoma (H00048)

## References
- Whittaker S et al. The role of signaling pathways in the development and treatment of hepatocellular carcinoma. Oncogene 29:4989-5005 (2010) doi:10.1038/onc.2010.236
- Kudo M. Signaling pathway and molecular-targeted therapy for hepatocellular carcinoma. Dig Dis 29:289-302 (2011) doi:10.1159/000327562
- Minguez B et al. Pathogenesis of hepatocellular carcinoma and molecular therapies. Curr Opin Gastroenterol 25:186-94 (2009) doi:10.1097/MOG.0b013e32832962a1
